One subsystem of iSF_1195, a genome-scale metabolic model of Shigella flexneri 2a str. 301: 7 reactions.

Boundary reactions, cytosol, leaves the system: P-Cresol; 5'-deoxyribose; Aminoacetaldehyde; S-Adenosyl-4-methylthio-2-oxobutanoate; (2R,4S)-2-methyl-2,3,3,4-tetrahydroxytetrahydrofuran; Oxamate.
Boundary reactions, periplasm, leaves the system: 2 3 2'3' Tetrakis beta hydroxymyristoyl D glucosaminyl 1 6 beta D glucosamine 1 4' bisphosphate.

Subsystem: Intracellular demand